MNXR204759: reaction in the MetaNetX namespace

Reaction: trans,cis,cis-2,7,10-hexadecatrienoyl-CoA = 3Z,7Z,10Z-hexadecatrienoyl-CoA
Mass and charge balanced.
Compounds:
- trans,cis,cis-2,7,10-hexadecatrienoyl-CoA (MNXM1560319; vmhM:CE2433), C37H56N7O17P3S, charge -4, SMILES CCCCC/C=C/C/C=C/CCC/C=C/C(=O)SCCN=C([O-])CCN=C([O-])[C@@H](O)C(C)(C)COP(=O)(O)OP(=O)(O)OC[C@@H]1O[C@H](N2C=NC3=C(N)N=CN=C32)[C@@H](O)[C@H]1OP(=O)([O-])[O-]
- 3Z,7Z,10Z-hexadecatrienoyl-CoA (MNXM1560324; vmhM:CE2442), C37H56N7O17P3S, charge -4, SMILES CCCCC/C=C/C/C=C/CC/C=C/CC(=O)SCCN=C([O-])CCN=C([O-])[C@@H](O)C(C)(C)COP(=O)(O)OP(=O)(O)OC[C@@H]1O[C@H](N2C=NC3=C(N)N=CN=C32)[C@@H](O)[C@H]1OP(=O)([O-])[O-]

The same reaction in each source database:
- VMH FAOXC163Gm: 3,7,10-hexadecatrienoylcoa => 2,7,10-hexadecatrienoylcoa
- VMH FAOXC163x: 3,7,10-hexadecatrienoylcoa => 2,7,10-hexadecatrienoylcoa
- VMH RE2992M: 3Z,7Z,10Z-hexadecatrienoyl-CoA => trans,cis,cis-2,7,10-hexadecatrienoyl-CoA
- VMH RE2992X: 3Z,7Z,10Z-hexadecatrienoyl-CoA => trans,cis,cis-2,7,10-hexadecatrienoyl-CoA
